A drug

Properties
* Formula: C32H28N6O8. (CH4SO3)2
* Exact mass: 816.1731
* Mol weight: 816.82

Efficacy
* Antineoplastic

Targets
* DNA

Name of this drug: Bisnafide dimesylate (USAN)
KEGG drug D03132
Also called: Versaluma (TN)

Cross-references
* CAS: 145124-30-7
* PubChem: 17397286
* LigandBox: D03132
